# urocortisone:NADP+ oxidoreductase (B-specific)
KEGG reaction R04830

Equation
Tetrahydrocortisone + NADP+ <=> 17alpha,21-Dihydroxy-5beta-pregnane-3,11,20-trione + NADPH + H+

Compounds
- NADPH (C00005, C21H30N7O17P3)
- NADP+ (C00006, C21H29N7O17P3)
- H+ (C00080, H)
- 17alpha,21-Dihydroxy-5beta-pregnane-3,11,20-trione (C05469, C21H30O5)
- Tetrahydrocortisone (C05470, C21H32O5)

Substrate-product pairs
- NADPH / NADP+ (RC00001)
- 17alpha,21-Dihydroxy-5beta-pregnane-3,11,20-trione / Tetrahydrocortisone (RC00144)

Pathways
- Steroid hormone biosynthesis (map00140)
- Metabolic pathways (map01100)

Enzymes
- 3alpha-hydroxysteroid 3-dehydrogenase (Si-specific) (EC 1.1.1.50)

Orthologs
- 3alpha-hydroxysteroid 3-dehydrogenase / chlordecone reductase (AKR1C4, K00037): human AKR1C4
